Caption: Mechanistic diagram of PPARG-mediated fatty acid metabolism and PI3K/Akt/mTOR signaling pathway in promoting drug resistance in HER2-positive breast cancer
Paper: PPARG Activation of Fatty Acid Metabolism Drives Resistance to Anti-HER2 Therapies in HER2-Positive Breast Cancer. Min Xiong, et al. Int J Biol Sci. 2025;21(6). PMC12035890, F9
Pathway figure: PPARG Activation of Fatty Acid Metabolism Drives Resistance to Anti-HER2 Therapies in HER2-Positive Breast Cancer
